perinuclear region
Organism: Homo sapiens
Source: Ramilowski location, location

Members (155):
1. AATK, ACKR3, ADCY10, AIFM1, APBA3, ARF1, ARF3, ARF5, ARFGEF1, ARFGEF2, ATN1, ATXN10, BCL10, BNIP2, BRSK2, CABP1, CABP2, CABP7, CALCOCO2, CALN1, CAPN6, CASC3, CCAR1, CCDC78, CDK5R1, CDK7, CDKN3, CENPF, CEP250, CHERP, CKAP4, CLINT1, COPS5, CSNK1D, CTIF, CUL7, CYFIP2, CYLD, DNAJB6, DOCK6, DOK1, EIF2AK2, EIF3G, EPN3, ERBB2, FAT1, FBXL5, FBXW8, FMN2, GAK
2. GAPDH, GLB1, GNB2, GSDMA, HERC5, HIF1AN, HIP1R, HRAS, INF2, IRAG1, KAT5, KLHL20, KPTN, KRT18, LDB3, LYN, MAL2, MALT1, MAP7, MLC1, MOB2, MOB4, MOBP, MRAP, MRFAP1, MTDH, MX1, MYO6, MYO9B, NANOS1, NANOS2, NCS1, NDOR1, NDRG2, NEURL1, NF2, NMRAL1, OAS2, OBSL1, OPTN, PAK2, PATJ, PCLAF, PDE4A, PDE9A, PI4KB, PICK1, PKN3, PLEKHF1, PLEKHG5
3. PRKCD, PRKRA, PTGDS, PTGES2, PTK2B, PTOV1, PTPRR, PUM2, RAB8A, RACK1, RAD51, RAD51C, RAP1GAP2, RASA2, RASEF, RASIP1, RC3H2, RHPN2, RTRAF, SCYL2, SEC24B, SEC24C, SERBP1, SIPA1, SLC2A10, SLC2A12, SLC2A4, SNAPIN, SNCG, SORBS2, SPAG9, SPAST, SPIRE1, STING1, STK16, TARBP2, TLK2, TP53BP2, TRAF4, TRAIP, TRAPPC2, TRAPPC2L, TRIAP1, TRIM37, TRIM68, TRIP10, TSNAX, TSTD1, TWF2, UNC45A
4. UPF2, USP33, WDR44, WWC1, XRCC3